a-cyclodextrin (cpd24451) in ModelSEED biochemistry

formula C36H60O30, charge 0, mass 972.0; SMILES OC[C@H]1O[C@@H]2O[C@H]3[C@H](O)[C@@H](O)[C@@H](O[C@H]4[C@H](O)[C@@H](O)[C@@H](O[C@H]5[C@H](O)[C@@H](O)[C@@H](O[C@H]6[C@H](O)[C@@H](O)[C@@H](O[C@H]7[C@H](O)[C@@H](O)[C@@H](O[C@H]1[C@H](O)[C@H]2O)O[C@@H]7CO)O[C@@H]6CO)O[C@@H]5CO)O[C@@H]4CO)O[C@@H]3CO; InChIKey HFHDHCJBZVLPGP-LBNUIUJVSA-N

Synonyms: alfadex; alpha-Cyclodextrin; alpha-cycloamylose; alpha-cyclodextrin; alpha-dextrin; cyclohexaamylose; cyclohexapentylose; cyclomaltohexaose

MetaCyc CPD-3782

Formed in:
- a-cyclodextrin [outside] <=> a-cyclodextrin [inside] (rxn29415)
- H+ [outside] + a-cyclodextrin [outside] <=> H+ [inside] + a-cyclodextrin [inside] (rxn29584)
- H2O [inside] + ATP [inside] + a-cyclodextrin [outside] => ADP [inside] + Phosphate [inside] + H+ [inside] + a-cyclodextrin [inside] (rxn29753)
- H+ [inside] + a-cyclodextrin [outside] <=> H+ [outside] + a-cyclodextrin [inside] (rxn29835)